MNXR122524: RXN-8861.c

Reaction: paclitaxel (MNXM162590) = taxa-4(20),11-dien-5alpha,13alpha-diol (MNXM3100)
Not balanced or not checked.
Compounds:
- paclitaxel (MNXM162590; chebi:45863), C47H51NO14, charge 0, SMILES CC(=O)O[C@H]1C(=O)[C@@]2(C)[C@H]([C@H](OC(=O)C3=CC=CC=C3)[C@]3(O)C[C@H](OC(=O)[C@H](O)[C@@H](NC(=O)C4=CC=CC=C4)C4=CC=CC=C4)C(C)=C1C3(C)C)[C@]1(OC(C)=O)CO[C@@H]1C[C@@H]2O
- taxa-4(20),11-dien-5alpha,13alpha-diol (MNXM3100; chebi:30041), C20H32O2, charge 0, SMILES C=C1[C@H]2C[C@@H]3C[C@H](O)C(C)=C(CC[C@]2(C)CC[C@@H]1O)C3(C)C

The same reaction in each source database:
- MetaCyc RXN-8861: taxa-4(20),11-dien-5alpha,13alpha-diol => taxol
- ModelSEED rxn25199 (RXN-8861.c): Taxa-4(20),11(12)-dien-5alpha,13alpha-diol = Paclitaxel
